OptFlux repository model iMA789: genome-scale metabolic model of an organism that the file does not name

The model has 1014 reactions, 875 metabolites and 0 genes. Metabolites by compartment: cytosol 643, extra_organism 232.
The model file names no subsystems; reactions are grouped by the subsystem or pathway that their identifiers have in BiGG, VMH, KEGG or MetaCyc, so a group may be only a fragment of its pathway.

Subsystems (reactions, genes):
- Reactions with no subsystem: 744, 0
- Transport: 154, 0
- Exchange and demand reactions: 116, 0

Biomass reaction BIOMASS SYNTHESIS: 0.412 PROTEIN + 0.167 RNA + 0.036 DNA + 0.027 PHOSPHOLIPID + 0.018 TAG + 0.03 SMALLMOLECULES + 0.11 PEPTIDOGLYCAN + 0.044 CARBOHYDRATE + 0.066 TEICH + 47 ATP => 47 ADP + 47 PI